Bifunctional protein glmU (glmU, b3730, UniProt P0ACC7); also called UDP-N-acetylglucosamine pyrophosphorylase, N-acetylglucosamine-1-phosphate uridyltransferase, Glucosamine-1-phosphate N-acetyltransferase

Organism: Escherichia coli K-12 MG1655
EC: 2.7.7.23, 2.3.1.157
Location: Cytoplasm
General function: Involved in magnesium ion binding
Specific function: Catalyzes the last two sequential reactions in the de novo biosynthetic pathway for UDP-GlcNAc. Responsible for the acetylation of Glc-N-1-P to give GlcNAc-1-P and for the uridyl transfer from UTP to GlcNAc-1-P which produces UDP-GlcNAc

Reactions:
Acetyl-CoA + alpha-D-Glucosamine 1-phosphate <=> Coenzyme A + Glucosamine-1P
Glucosamine-1P + Acetyl-CoA => N-Acetyl-glucosamine 1-phosphate + Coenzyme A + Hydrogen ion
N-Acetyl-glucosamine 1-phosphate + Uridine triphosphate + Hydrogen ion => Uridine diphosphate-N-acetylglucosamine + Pyrophosphate

Pathways:
1,6-anhydro-N-acetylmuramic acid recycling (PW002064); Amino sugar and nucleotide sugar metabolism I (PW000886); Lipopolysaccharide biosynthesis (PW000831); O-antigen building blocks biosynthesis (PW002089); lipopolysaccharide biosynthesis II (PW001905); lipopolysaccharide biosynthesis III (PW002059); peptidoglycan biosynthesis I (PW000906); peptidoglycan biosynthesis I 2 (PW002062)

Metabolites:
Acetyl-CoA; alpha-D-Glucosamine 1-phosphate; beta-D-Fructose 2-phosphate; Coenzyme A; Glucosamine-1P; Hydrogen ion; N-Acetyl-glucosamine 1-phosphate; Pyrophosphate; Uridine diphosphate-N-acetylglucosamine; Uridine triphosphate

Gene Ontology:
Component: cell part; cytoplasm; intracellular part
Function: acetyltransferase activity; acyltransferase activity; binding; catalytic activity; cation binding; glucosamine-1-phosphate N-acetyltransferase activity; ion binding; magnesium ion binding; metal ion binding; N-acetyltransferase activity; nucleotidyltransferase activity; transferase activity; transferase activity, transferring acyl groups; transferase activity, transferring acyl groups other than amino-acyl groups; transferase activity, transferring phosphorus-containing groups; UDP-N-acetylglucosamine diphosphorylase activity; uridylyltransferase activity
Process: aminoglycan metabolic process; anatomical structure morphogenesis; biosynthetic process; carbohydrate metabolic process; cell morphogenesis; cellular component morphogenesis; developmental process; glycosaminoglycan metabolic process; lipid biosynthetic process; lipid metabolic process; lipopolysaccharide biosynthetic process; metabolic process; peptidoglycan biosynthetic process; peptidoglycan metabolic process; polysaccharide metabolic process; primary metabolic process

References:
PMID 9278503, PMID 10428949, PMID 7686882, PMID 8555230, PMID 16738553, PMID 8407787, PMID 8083170, PMID 11329257, PMID 9733680, PMID 6395859